MNXR200080: thromboxane-A synthase

Reaction: H(+) (MNXM1) + prostaglandin H3 (MNXM739958) = TXA3 (MNXM88349)
Mass and charge balanced.
Compounds:
- H(+) (MNXM1; mnx:PROTON), H, charge 1, SMILES [H+]
- prostaglandin H3 (MNXM739958; chebi:133134), C20H29O5, charge -1, SMILES CC/C=C\C[C@H](O)/C=C/[C@@H]1[C@@H](C/C=C\CCCC(=O)[O-])[C@@H]2C[C@H]1OO2
- TXA3 (MNXM88349; chebi:165349), C20H30O5, charge 0, SMILES CC/C=C\C[C@H](O)/C=C/[C@H]1O[C@H]2C[C@H](O2)[C@@H]1C/C=C\CCCC(=O)O
EC numbers: 5.3.99.5 (thromboxane-A synthase)

The same reaction in each source database:
- MetaCyc RXN-23492: prostaglandin H3 => thromboxane A3
